Dsg1b (MGI:MGI:2664357)
GO-CAM causal activity model. Organism: Mus musculus.

Other statements:
- Dsg1b (located in desmosome) [PMID 12631242]